PRMT3
Organism: Homo sapiens

Complexes listed under this subunit:
- PRMT3 x2 [PDB; PDB:8sio, PDB:8g2g]